MNXR196607: reaction in the MetaNetX namespace

Reaction: 4-(3-methylbut-2-enyl)-L-abrine + 2 H(+) + 2 O2 + NADPH = chanoclavine-I + CO2 + NADP(+) + H2O2 + H2O
Mass and charge balanced.

The same reaction in each source database:
- MetaCyc RXN-11389: 4-prenyl-L-abrine + 2 dioxygen + NADPH + 3 H+ => chanoclavine-I + CO2 + H2O + hydrogen peroxide + NADP+
